Reaction: H2O + SAVLQMGFRK <-> MGFRK + SAVLQ (SABIO-RK)

SARS coronavirus: SARS coronavirus main proteinase (EC 3.4.22.69), 1a (P0C6U8), rep (P0C6X7). Source: Engineering a novel endopeptidase based on SARS 3CL(pro) (PMID 20041855).
  H2O + SAVLQMGFRK => SAVLQ + MGFRK; rate law Michaelis-Menten; recombinant; pH 7, 25 °C; concentration(SAVLQMGFRK) 1e-05 to 0.0002 M, kcat 0.02667 ± 0.003333 s^-1, specific enz. activity 1.133e-07 M s^-1, concentration(unknown compound) 1e-07 M, Km(SAVLQMGFRK) 7.66e-05 ± 3.5e-06 M
  SAVLQMGFRK + H2O => MGFRK + SAVLQ